Tyrosine-protein phosphatase non-receptor type 21 (gene PTPN21, UniProt Q16825, HMDBP08932, locus 14q31.3); also called Protein-tyrosine phosphatase D1

Organism: Homo sapiens
Type: enzyme
EC: 3.1.3.48
Location: Cytoplasm; cytoskeleton
General function: Involved in phosphatase activity
Domains: FERM_M (PF00373), Y_phosphatase (PF00102), FERM_C (PF09380), FERM_N (PF09379)

Reactions:
Protein tyrosine phosphate + Water = protein tyrosine + Phosphate (experimental data)

Associated metabolites:
Phosphate; Water

Gene Ontology:
Cellular component: cytoskeleton; cytoplasm
Component: organelle; non-membrane-bounded organelle; intracellular non-membrane-bounded organelle; cytoskeleton
Function: phosphoric ester hydrolase activity; phosphatase activity; hydrolase activity; catalytic activity; binding; phosphoprotein phosphatase activity; protein tyrosine phosphatase activity; hydrolase activity, acting on ester bonds
Molecular function: protein tyrosine phosphatase activity
Process: cellular metabolic process; phosphorus metabolic process; phosphate metabolic process; dephosphorylation; protein amino acid dephosphorylation; metabolic process

References:
PMID 12508121, PMID 7519780